Automatic matches of the figure's words to Homo sapiens gene names (unchecked): NOTCH1, NOTCH2, NOTCH3, NOTCH4, WNT1, WNT2, WNT2B, WNT3, WNT3A, WNT4, WNT6, WNT7A, WNT7B, WNT8A, WNT8B, WNT9A, WNT9B, WNT10A, WNT10B, WNT11, WNT16, WNT5A, WNT5B, CTNNB1, TRBV20OR9-2, TRA, TRB, TRD, TRG, CD8A, CD8B, AKT1, AKT2, AKT3, TAM, STIM1, TGFB2

Caption: Regulatory Mechanisms of Dysregulated Notch Signaling in the CRC Immune Microenvironment. Abnormal activation of Notch signaling within the CRC microenvironment impacts various immune cell populations, especially regulatory T cells (Tregs), myeloid-derived suppressor cells (MDSCs), and tumor-associated macrophages (TAMs). Dysregulated Notch signaling activates downstream pathways, notably PI3K/Akt, Wnt/β-catenin, and TGF-β2, which collectively establish an immunosuppressive tumor microenvironment. These pathways facilitate immune evasion by upregulating PD-L1 and cytokines that recruit tumor-promoting macrophages, while concurrently suppressing the activity of CD8 + T cells
Paper: Notch signaling in the tumor immune microenvironment of colorectal cancer: mechanisms and therapeutic opportunities. Jiachun Sun, et al. J Transl Med. 2025;23(NA). PMC11900264, F2
Pathway figure: Regulatory Mechanisms of Dysregulated Notch Signaling in the CRC Immune Microenvironment
